Pathway figure: Gene co-expression network developed to analyze the connectivity between isoflavonoid biosynthetic pathway and MYB genes
Paper: Flavonoids and Isoflavonoids Biosynthesis in the Model Legume Lotus japonicus; Connections to Nitrogen Metabolism and Photorespiration. Margarita García-Calderón, et al. Plants (Basel). 2020 Jun;9(6):774. PMC7357106, F3
Automatic matches of the figure's words to Homo sapiens gene names (unchecked): MYB

Caption: Gene co-expression network developed to analyze the connectivity between isoflavonoid biosynthetic pathway and MYB genes. Genes shown with the same color show a similar transcriptional regulation in all data analyzed. Grey lines indicate the interconnections between isoflavonoid and MYB genes, and red lines link probesets with gene names or Kazusa codes of genes. The co-expression network was visualized using Cytoscape and analyzed using the NetworkAnalyzer []. Gene abbreviations as described in and other codes as reported in Kazusa 2.5 terminology. Gene codes according to the 3.0 version of the L. japonicus genome are: LjIFS1 (Lj4g3v0485090.1); LjI2’H1 (Lj2g3v1925730.1); LjI2’H2 (Lj4g3v0189840.1); LjHID4 (Lj5g3v2057520.1); LjHI4’OMT (Lj4g3v0484930.1); LjVR1 (Lj6g3v0294050.1); LjSGA_033877.1 (Lj4g3v2079370.1); chr4.LjB15O07.70.r2.m (Lj4g3v1787120.1); chr6.CM1613.30.r2.m (Lj6g3v0029920.1); LjSGA_059924.1 (Lj0g3v0337739.1); chr1.CM0122.1190.r2.m (Lj1g3v4830110.1); chr5.CM0492.240.r2.m (Lj5g3v2298100.1).
